SGSH (Homo sapiens): relations recorded in HumanCyc
These relations were computed from reaction records, so a cited paper may support only one of the underlying steps.

SGSH catalyses a step that precedes the step catalysed by ADPGK; PAPSS1 [PMID 9668121]; PAPSS2 [PMID 9668121].
SGSH controls consumption of N-sulfo-D-glucosamine.
SGSH controls production of 2-ammonio-2-deoxy-D-glucopyranose; sulfate [PMID 7493035, 8993162, 9285796, 9405287].